Network: Cohesin loading
KEGG network element N01482, Homo sapiens
Type: Reference

[Definition]
Cohesin -> ATRX == Cohesin == NIPBL+MAU2 -> DDX11 == Cohesin+NIPBL+MAU2

[Steps]
Step 1: Cohesin (SMC1A+SMC3+RAD21+STAG1, STAG2) activates ATRX.
Step 2: ATRX forms a complex with Cohesin.
Step 3: Cohesin forms a complex with NIPBL+MAU2.
Step 4: NIPBL+MAU2 activates DDX11.
Step 5: DDX11 forms a complex with Cohesin+NIPBL+MAU2 (SMC1A+SMC3+RAD21+(STAG1, STAG2)+NIPBL+MAU2).

[Genes]
  SMC1A; structural maintenance of chromosomes 1A (GeneID 8243)
  SMC3; structural maintenance of chromosomes 3 (GeneID 9126)
  RAD21; RAD21 cohesin complex component (GeneID 5885)
  STAG1; stromal antigen 1 (GeneID 10274)
  STAG2; stromal antigen 2 (GeneID 10735)
  ATRX; ATRX chromatin remodeler (GeneID 546)
  NIPBL; NIPBL cohesin loading factor (GeneID 25836)
  MAU2; MAU2 sister chromatid cohesion factor (GeneID 23383)
  DDX11; DEAD/H-box helicase 11 (GeneID 1663)

[Network maps]
  Chromosome cohesion and segregation (nt06512)

[Pathways]
  Cell cycle (hsa04110)

[References]
  Boavida A et al. Functional Coupling between DNA Replication and Sister Chromatid Cohesion Establishment. Int J Mol Sci 22:2810 (2021) doi:10.3390/ijms22062810
  Liu J and Krantz ID. Cornelia de Lange syndrome, cohesin, and beyond. Clin Genet 76:303-14 (2009) doi:10.1111/j.1399-0004.2009.01271.x
  Krantz ID. Cohesin embraces new phenotypes. Nat Genet 46:1157-8 (2014) doi:10.1038/ng.3123
